E13L3, glucan endo-1,3-beta-glucosidase-like protein 3 (Arabidopsis thaliana)

Lipid-related gene in the LIPID MAPS Proteome Database (LMP010916). Gene ID 830694. UniProt Q9SD84.

Synonyms: 3-beta-glucosidase-like protein 3; E13L3; F13G24.200; F13G24_200; glucan endo-1; PDCB2; PLASMODESMATA CALLOSE-BINDING PROTEIN 2
GO function: (1->3)-beta-D-glucan binding (IDA); polysaccharide binding (IDA)
GO process: response to heat (IEP)
GO component: anchored component of membrane (TAS); anchored component of plasma membrane (IDA); plasmodesma (IDA)
Domains: X8 domain